# Type II iodothyronine deiodinase (gene DIO2, UniProt Q92813, HMDBP01062, locus 14q24.2-q24.3); also called 5DII, DIOII, Type 2 DI, Type-II 5'-deiodinase

Organism: Homo sapiens
Type: enzyme
EC: 1.21.99.4
Location: Membrane; Single-pass membrane protein (Potential)
General function: Involved in thyroxine 5'-deiodinase activity
Specific function: Responsible for the deiodination of T4 (3,5,3',5'-tetraiodothyronine) into T3 (3,5,3'-triiodothyronine). Essential for providing the brain with appropriate levels of T3 during the critical period of development.
Domains: T4_deiodinase (PF00837)

## Associated metabolites
Thyroxine; Liothyronine; Selenium; Selenocysteine; Thyroxine sulfate; Iodide; I(-); Hydrogen Ion

## Gene Ontology
Biological process: cellular nitrogen compound metabolic process; hormone biosynthetic process; thyroid hormone generation; selenocysteine incorporation
Cellular component: integral to membrane; plasma membrane
Function: thyroxine 5'-deiodinase activity; oxidoreductase activity; catalytic activity
Molecular function: selenium binding; thyroxine 5'-deiodinase activity
Process: oxidation reduction; metabolic process

## References
PMID 15489334, PMID 12508121, PMID 8755651, PMID 9837913, PMID 11165050, PMID 12865408, PMID 19651899